Organism: Homo sapiens
Category: Metabolite Pathway / Drug Action

Compounds and other labels in the diagram:
Zuclopenthixol

Pathway: Zuclopenthixol Drug Metabolism Action Pathway (SMP0143819, PW145487)